ALB1 (SGD:S000003658)
Organism: Saccharomyces cerevisiae S288C
Type: Gene Ontology causal activity model

Annotated activities:
- ALB1 acts in ribosomal large subunit biogenesis [PMID 16651379]
- ALB1 has no recorded molecular function [GO_REF:0000015]
Other statements:
- ALB1 (located in cytoplasm) [PMID 16651379]
- ALB1 (located in nucleus) [PMID 16651379]